nonylphenol
Homo sapiens, Comparative Toxicogenomics Database, MeSH C025256

Nonylphenol results in increased expression of protein:
- CCNE2, E2F1, MCM2, MCM3, MCM4, MCM5, MCM6 (PMID 33516137)
- AHR, CYP1A1, CYP1A2, CYP1B1, HDAC2, PECAM1 (PMID 34974051)
- CASP1, IL18, IL1B, NLRP3, TNF (PMID 35998786)
- CTSD, MMP2, SKIL (PMID 26407941)
- GSTA2, LGALS3, PRDX1 (PMID 16054331)
- MMP9, SNAI1, VIM (PMID 25690688)
- KMT2A, WDR5 (PMID 20056579)
- MAP2K3, MAP2K6 (PMID 24039973)
- CCND1 (PMID 27366082)
- PGR (PMID 20172022)

Nonylphenol results in increased expression of mRNA:
- CCNE2, E2F1, MCM2, MCM3, MCM4, MCM5, MCM6 (PMID 33516137)
- AHR, CYP1A1, CYP1A2, CYP1B1, HDAC2 (PMID 34974051)
- AR, EGR3, S100P, SLC7A11, WARS1 (PMID 15159206)
- CCNE1, IL1B, MKI67 (PMID 27260121)
- SNAI1, SNAI2, VIM (PMID 25690688)
- CCND1, CDK2 (PMID 22552626)
- ESR1, FOS (PMID 26224478)
- CCN5 (PMID 10944450)
- PGR (PMID 20172022)
- TFF1 (PMID 14709801)
- TNF (PMID 24039973)

Nonylphenol results in decreased expression of mRNA:
- ARHGDIA, ENO2, IGFBP5, SELENBP1, SLC12A2 (PMID 15159206)
- ESR1 (PMID 14709801)
- TNFSF15 (PMID 34974051)

Nonylphenol results in increased phosphorylation of protein:
- AKT1, RB1 (PMID 33516137)
- IKBKB, RELA (PMID 35998786)

Nonylphenol binds to protein:
- ESR1 (PMID 10492897)
- ESR2 (PMID 14723943)
- PGR (PMID 14579009)
- TTR (PMID 29427707)

Nonylphenol results in decreased activity of protein:
- AR (PMID 26867867)
- CYP19A1 (PMID 17599374)
- PGR (PMID 17304841)

Nonylphenol results in decreased expression of protein:
- CDH1 (PMID 25690688)
- ESR1 (PMID 14709801)
- VEGFA (PMID 23672405)

Nonylphenol results in increased activity of protein:
- CYP19A1 (PMID 27825933)
- ESR1 (PMID 14975756)
- ESR2 (PMID 14754635)

Nonylphenol affects the activity of protein:
- ESR1 (PMID 18635651)

Nonylphenol affects the localization of protein:
- ESR1 (PMID 27260121)

Nonylphenol analog binds to protein:
- ESR1 (PMID 19720131)

Nonylphenol analog results in increased activity of protein:
- ESR1 (PMID 29066353)

Nonylphenol metabolite binds to protein:
- ESR1 (PMID 10492897)

Nonylphenol results in decreased expression of:
- IL10 (PMID 20056579)

Nonylphenol results in decreased phosphorylation of protein:
- SMAD3 (PMID 26407941)

Nonylphenol results in increased expression of:
- TNF (PMID 20056579)

Interactions in context:
- AHR protein affects the reaction [nonylphenol results in decreased expression of and results in decreased acetylation of HNF4A protein] (PMID 34974051)
- AHR protein affects the reaction [nonylphenol results in decreased expression of and results in decreased secretion of TNFSF15 protein] (PMID 34974051)
- AHR protein affects the reaction [nonylphenol results in decreased expression of TNFSF15 mRNA] (PMID 34974051)
- AHR protein affects the reaction [nonylphenol results in increased expression of HDAC2 mRNA] (PMID 34974051)
- AHR protein affects the reaction [nonylphenol results in increased expression of HDAC2 protein] (PMID 34974051)
- AHR protein affects the reaction [nonylphenol results in increased expression of PECAM1 protein] (PMID 34974051)
- [nonylphenol binds to ESR1 protein] which results in increased activity of ALPL protein (PMID 12650720)
- nonylphenol inhibits the reaction [[6-fluorotestosterone co-treated with Norgestrel] binds to and results in increased activity of AR protein] (PMID 33049310)
- nonylphenol inhibits the reaction [Metribolone results in increased activity of AR protein] (PMID 29427707)
- Fulvestrant inhibits the reaction [nonylphenol inhibits the reaction [IL1A protein results in increased secretion of CCL2 protein]] (PMID 10614622)
- nonylphenol inhibits the reaction [IL1A protein promotes the reaction [[RELA protein binds to NFKB1 protein] which binds to CCL2 promoter]] (PMID 10614622)
- nonylphenol inhibits the reaction [IL1A protein results in increased expression of CCL2 mRNA] (PMID 10614622)
- nonylphenol inhibits the reaction [IL1A protein results in increased secretion of CCL2 protein] (PMID 10614622)
- nonylphenol promotes the reaction [lipopolysaccharide, E coli O55-B5 results in increased secretion of CCL2 protein] (PMID 36416909)
- nonylphenol promotes the reaction [lipopolysaccharide, E coli O55-B5 results in increased secretion of CCL3 protein] (PMID 36416909)
- Fulvestrant inhibits the reaction [nonylphenol results in increased expression of CCND1 mRNA] (PMID 27260121)
- [nonylphenol co-treated with Resveratrol] results in decreased expression of CCND1 mRNA (PMID 22552626)
- Fulvestrant inhibits the reaction [nonylphenol results in decreased expression of CDH1 protein] (PMID 25690688, 26407941)
- Genistein inhibits the reaction [nonylphenol results in decreased expression of CDH1 protein] (PMID 26407941)
- [nonylphenol co-treated with Resveratrol] results in decreased expression of CDK2 mRNA (PMID 22552626)
- ESR1 protein promotes the reaction [nonylphenol promotes the reaction [ESR1 protein binds to CTSD promoter]] (PMID 27366082)
- Fulvestrant inhibits the reaction [nonylphenol promotes the reaction [ESR1 protein binds to CTSD promoter]] (PMID 27366082)
- Fulvestrant inhibits the reaction [nonylphenol results in increased expression of CTSD protein] (PMID 26407941)
- Genistein inhibits the reaction [nonylphenol results in increased expression of CTSD protein] (PMID 26407941)
- nonylphenol promotes the reaction [ESR1 protein binds to CTSD promoter] (PMID 27366082)
- nonylphenol promotes the reaction [NCOA1 protein binds to CTSD promoter] (PMID 27366082)
- [nonylphenol results in increased activity of ESR1 protein] which results in increased expression of CTSD mRNA (PMID 14754635)
- bisphenol A promotes the reaction [nonylphenol results in decreased activity of CYP19A1 protein] (PMID 17599374)
- bis(tri-n-butyltin)oxide promotes the reaction [nonylphenol results in decreased activity of CYP19A1 protein] (PMID 17599374)
- Chlordecone promotes the reaction [nonylphenol results in decreased activity of CYP19A1 protein] (PMID 17599374)
- [Dichlorodiphenyl Dichloroethylene co-treated with nonylphenol] results in increased activity of CYP19A1 protein (PMID 17599374)
- nonylphenol promotes the reaction [bisphenol A results in decreased activity of CYP19A1 protein] (PMID 17599374)
- nonylphenol promotes the reaction [bis(tri-n-butyltin)oxide results in decreased activity of CYP19A1 protein] (PMID 17599374)
- nonylphenol promotes the reaction [Chlordecone results in decreased activity of CYP19A1 protein] (PMID 17599374)
- CYP2B6 results in increased metabolism of nonylphenol (PMID 9817083)
- afimoxifene inhibits the reaction [nonylphenol results in increased activity of ESR1 protein] (PMID 14709801, 14754635)
- nonylphenol analog inhibits the reaction [Estradiol binds to ESR1 protein] (PMID 19720131)
- nonylphenol analog inhibits the reaction [Estradiol results in increased activity of ESR1 protein] (PMID 29066353)
- nonylphenol binds to and results in increased activity of ESR1 protein (PMID 14709801, 20362049, 20435135)
- nonylphenol inhibits the reaction [Estradiol binds to ESR1 protein] (PMID 14579009, 19720131)
- nonylphenol results in increased activity of and results in increased localization of ESR1 protein (PMID 14754635)
- [nonylphenol results in increased activity of ESR1 protein] which results in increased expression of TFF1 mRNA (PMID 14754635)
- TGFB3 protein inhibits the reaction [nonylphenol results in increased expression of ESR1 mRNA] (PMID 26224478)
- nonylphenol binds to and results in increased activity of ESR2 protein (PMID 14709801, 33049310, 9751507)
- Sodium Hypochlorite inhibits the reaction [nonylphenol binds to ESR2 protein] (PMID 14723943)
- TGFB3 protein inhibits the reaction [nonylphenol results in increased expression of FOS mRNA] (PMID 26224478)
- nonylphenol binds to and results in increased activity of GPER1 protein (PMID 17088055)
- HDAC2 protein affects the reaction [nonylphenol results in decreased expression of and results in decreased acetylation of HNF4A protein] (PMID 34974051)
- HDAC2 protein affects the reaction [nonylphenol results in decreased expression of TNFSF15 mRNA] (PMID 34974051)
- HDAC2 protein affects the reaction [nonylphenol results in increased expression of PECAM1 protein] (PMID 34974051)
- HNF4A protein inhibits the reaction [nonylphenol results in decreased expression of TNFSF15 mRNA] (PMID 34974051)
- HNF4A protein inhibits the reaction [nonylphenol results in increased expression of PECAM1 protein] (PMID 34974051)
- nonylphenol results in decreased expression of and results in decreased acetylation of HNF4A protein (PMID 34974051)
- IL10 affects the reaction [nonylphenol results in increased expression of TNF] (PMID 20056579)
- nonylphenol inhibits the reaction [Lipopolysaccharides results in increased expression of IL10] (PMID 20056579)
- nonylphenol results in decreased expression of and results in decreased secretion of IL10 protein (PMID 24039973)
- nonylphenol inhibits the reaction [lipopolysaccharide, E coli O55-B5 results in increased secretion of IL12B protein] (PMID 36416909)
- Fulvestrant inhibits the reaction [nonylphenol results in increased expression of MKI67 mRNA] (PMID 27260121)
- Fulvestrant inhibits the reaction [nonylphenol results in increased expression of MMP2 protein] (PMID 26407941)
- Genistein inhibits the reaction [nonylphenol results in increased expression of MMP2 protein] (PMID 26407941)
- Fulvestrant inhibits the reaction [nonylphenol results in increased expression of MMP9 protein] (PMID 25690688)
- nonylphenol binds to and results in increased activity of NR1I2 protein (PMID 16054614, 33049310)
- NR1I2 protein affects the susceptibility to nonylphenol (PMID 21376070)
- nonylphenol inhibits the reaction [Progesterone binds to PGR protein] (PMID 14579009)
- nonylphenol inhibits the reaction [Progesterone results in increased expression of PGR protein] (PMID 18262749)
- nonylphenol binds to and results in increased activity of PPARG protein (PMID 33049310)
- nonylphenol inhibits the reaction [Dihydrotestosterone binds to SHBG protein] (PMID 9171990)
- Fulvestrant inhibits the reaction [nonylphenol results in increased expression of SKIL protein] (PMID 26407941)
- Genistein inhibits the reaction [nonylphenol results in increased expression of SKIL protein] (PMID 26407941)
- Fulvestrant inhibits the reaction [nonylphenol results in decreased phosphorylation of SMAD3 protein] (PMID 26407941)
- Genistein inhibits the reaction [nonylphenol results in decreased phosphorylation of SMAD3 protein] (PMID 26407941)
- Fulvestrant inhibits the reaction [nonylphenol results in increased expression of SNAI1 mRNA] (PMID 25690688)
- Fulvestrant inhibits the reaction [nonylphenol results in increased expression of SNAI1 protein] (PMID 25690688)
- Fulvestrant inhibits the reaction [nonylphenol results in increased expression of SNAI2 mRNA] (PMID 25690688)
- 2-(2-amino-3-methoxyphenyl)-4H-1-benzopyran-4-one inhibits the reaction [nonylphenol results in increased expression of and results in increased secretion of TNF protein] (PMID 24039973)
- anacardic acid inhibits the reaction [nonylphenol results in increased expression of and results in increased secretion of TNF protein] (PMID 24039973)
- anacardic acid inhibits the reaction [nonylphenol results in increased expression of TNF] (PMID 20056579)
- Fulvestrant inhibits the reaction [nonylphenol results in increased expression of and results in increased secretion of TNF protein] (PMID 24039973)
- Fulvestrant inhibits the reaction [nonylphenol results in increased expression of TNF] (PMID 20056579)
- nonylphenol inhibits the reaction [lipopolysaccharide, E coli O55-B5 results in increased secretion of TNF protein] (PMID 36416909)
- nonylphenol results in increased expression of and results in increased secretion of TNF protein (PMID 24039973)
- SB 203580 inhibits the reaction [nonylphenol results in increased expression of and results in increased secretion of TNF protein] (PMID 24039973)
- SB 203580 inhibits the reaction [nonylphenol results in increased expression of TNF] (PMID 20056579)
- nonylphenol results in decreased expression of and results in decreased secretion of TNFSF15 protein (PMID 34974051)
- Fulvestrant inhibits the reaction [nonylphenol results in increased expression of VIM mRNA] (PMID 25690688)
- Fulvestrant inhibits the reaction [nonylphenol results in increased expression of VIM protein] (PMID 25690688, 26407941)

Effects on cell and tissue processes:
- AHR protein affects the reaction [nonylphenol results in increased angiogenesis], in Human Umbilical Vein Endothelial Cells (PMID 34974051)
- HNF4A protein inhibits the reaction [nonylphenol results in increased angiogenesis], in Human Umbilical Vein Endothelial Cells (PMID 34974051)
- nonylphenol results in increased angiogenesis, in Human Umbilical Vein Endothelial Cells (PMID 34974051)
- TNFSF15 protein inhibits the reaction [nonylphenol results in increased angiogenesis], in Human Umbilical Vein Endothelial Cells (PMID 34974051)
- nonylphenol results in increased cell death, in MCF-7 Cells (PMID 29427707)
- nonylphenol results in increased cell death, in Prostate, Cell Line, Tumor (PMID 29427707)
- Fulvestrant inhibits the reaction [nonylphenol results in increased cell migration], in Ovary, Cell Line, Tumor (PMID 26407941)
- Genistein inhibits the reaction [nonylphenol results in increased cell migration], in Ovary, Cell Line, Tumor (PMID 26407941)
- nonylphenol results in increased cell migration, in Ovary, Cell Line, Tumor (PMID 26407941)
- [Chlordecone co-treated with nonylphenol] results in decreased cell population proliferation, in HEK293 Cells (PMID 17599374)
- Fulvestrant inhibits the reaction [nonylphenol results in increased cell population proliferation], in Prostate, Cell Line, Transformed (PMID 27260121)
- [nonylphenol co-treated with bisphenol A] results in decreased cell population proliferation, in HEK293 Cells (PMID 17599374)
- nonylphenol results in decreased cell population proliferation, in HEK293 Cells (PMID 17599374)
- nonylphenol results in increased cell population proliferation, in Cervix Uteri, Tumor Cells, Cultured (PMID 26224478)
- nonylphenol results in increased cell population proliferation, in Prostate, Cell Line, Transformed (PMID 27260121)
- nonylphenol results in increased cell population proliferation, in MCF-7 Cells (PMID 28763032)
- nonylphenol results in increased cell population proliferation, in Uterus, Muscle, Smooth, Cells, Cultured (PMID 33516137)
- [TGFB3 protein co-treated with nonylphenol] results in increased cell population proliferation, in Cervix Uteri, Tumor Cells, Cultured (PMID 26224478)
- AHR protein affects the reaction [nonylphenol results in increased cellular metabolic process], in Human Umbilical Vein Endothelial Cells (PMID 34974051)
- HNF4A protein inhibits the reaction [nonylphenol results in increased cellular metabolic process], in Human Umbilical Vein Endothelial Cells (PMID 34974051)
- nonylphenol results in increased cellular metabolic process, in Human Umbilical Vein Endothelial Cells (PMID 34974051)
- TNFSF15 protein inhibits the reaction [nonylphenol results in increased cellular metabolic process], in Human Umbilical Vein Endothelial Cells (PMID 34974051)
- [nonylphenol affects mitotic cell cycle process] which results in increased mitotic G2 phase, in Uterus, Muscle, Smooth, Cells, Cultured (PMID 33516137)
- [nonylphenol affects mitotic cell cycle process] which results in increased mitotic S phase, in Uterus, Muscle, Smooth, Cells, Cultured (PMID 33516137)
- nonylphenol results in increased positive regulation of cell death, in Placenta, Cell Line, Tumor (PMID 27825933)
- ESR1 protein promotes the reaction [nonylphenol results in increased positive regulation of cell migration], in Neural Stem Cells, Cell Line, Tumor (PMID 27366082)
- Fulvestrant inhibits the reaction [nonylphenol results in increased positive regulation of cell migration], in Ovary, Cell Line, Tumor (PMID 25690688)
- Fulvestrant inhibits the reaction [nonylphenol results in increased positive regulation of cell migration], in Neural Stem Cells, Cell Line, Tumor (PMID 27366082)
- nonylphenol results in increased positive regulation of cell migration, in Ovary, Cell Line, Tumor (PMID 25690688)
- nonylphenol results in increased positive regulation of cell migration, in Neural Stem Cells, Cell Line, Tumor (PMID 27366082)
- ESR1 protein promotes the reaction [nonylphenol results in increased positive regulation of cell population proliferation], in Neural Stem Cells, Cell Line, Tumor (PMID 27366082)
- Fulvestrant inhibits the reaction [nonylphenol results in increased positive regulation of cell population proliferation], in Neural Stem Cells, Cell Line, Tumor (PMID 27366082)
- nonylphenol affects positive regulation of cell population proliferation, in Ovary, Cell Line, Tumor (PMID 23810794)
- nonylphenol results in increased positive regulation of cell population proliferation, in Neural Stem Cells, Cell Line, Tumor (PMID 27366082)
- Resveratrol inhibits the reaction [nonylphenol affects positive regulation of cell population proliferation], in Ovary, Cell Line, Tumor (PMID 23810794)
- ESR1 protein promotes the reaction [nonylphenol results in increased positive regulation of intracellular estrogen receptor signaling pathway], in Neural Stem Cells, Cell Line, Tumor (PMID 27366082)
- ESR1 protein promotes the reaction [nonylphenol results in increased positive regulation of intracellular estrogen receptor signaling pathway], in Mammary Glands, Human, Cell Line, Tumor (PMID 27366082)
- Fulvestrant inhibits the reaction [nonylphenol results in increased positive regulation of intracellular estrogen receptor signaling pathway], in Neural Stem Cells, Cell Line, Tumor (PMID 27366082)
- nonylphenol results in increased positive regulation of intracellular estrogen receptor signaling pathway, in Neural Stem Cells, Cell Line, Tumor (PMID 27366082)
- nonylphenol results in decreased progesterone secretion, in Luteal Cells (PMID 23672405)
- nonylphenol results in decreased prostaglandin biosynthetic process, in Luteal Cells (PMID 23672405)
- AHR protein affects the reaction [nonylphenol results in increased wound healing, spreading of cells], in Human Umbilical Vein Endothelial Cells (PMID 34974051)
- HNF4A protein inhibits the reaction [nonylphenol results in increased wound healing, spreading of cells], in Human Umbilical Vein Endothelial Cells (PMID 34974051)
- nonylphenol results in increased wound healing, spreading of cells, in Human Umbilical Vein Endothelial Cells (PMID 34974051)
- TNFSF15 protein inhibits the reaction [nonylphenol results in increased wound healing, spreading of cells], in Human Umbilical Vein Endothelial Cells (PMID 34974051)
